# phenytoin
Type: synthetic organic, approved drug

Targets:
Nav1.2 [Scn2a] (channel blocker, pore blocker; pIC50 4.7; rat; PMID 8799190)
Nav1.2 [SCN2A] (channel blocker, pore blocker; pIC50 4.9; human; PMID 1658608)